Organism: Methanococcus voltae (strain ATCC BAA-1334 / A3)

Sub-pathway: IMP from hypoxanthine
Step 1 of 1: Hypoxanthine/guanine phosphoribosyltransferase, gene hpt (Mvol_1560), UniProt D7DQT8, EC 2.4.2.8
  IMP + diphosphate = hypoxanthine + 5-phospho-alpha-D-ribose 1-diphosphate [RHEA:17973]
  GMP + diphosphate = guanine + 5-phospho-alpha-D-ribose 1-diphosphate [RHEA:25424]
  Location: Cytoplasm
  Function: Catalyzes a salvage reaction resulting in the formation of IMP that is energically less costly than de novo synthesis.
  Evidence for the pathway: by sequence model

Pathway: IMP biosynthesis via salvage pathway (purine metabolism) in Methanococcus voltae (strain ATCC BAA-1334 / A3).
